Type: protein
Organism: Homo sapiens

Curated causal relations that act on it:
- ATF4 (Cyclic AMP-dependent transcription factor ATF-4) increases the expression of [this protein] by transcriptional regulation.
  Evidence (PMID 33384352; Homo sapiens): QRICH1 promotes the expression of translation-related genes. our combined ChIP-seq and RNA-seq analyses identified that QRICH1 and ATF4 were enriched at the promoters of these specific tRNA synthetases, and that ER stress positively regulated their transcription (Fig. 4I). Together, these findings suggest that QRICH1 and ATF4 modulate tRNA metabolic processes to promote secreted protein synthesis during ER stress.
- QRICH1 (Transcriptional regulator QRICH1) increases the expression of [this protein] by transcriptional regulation.
  Evidence (PMID 33384352; Homo sapiens): QRICH1 promotes the expression of translation-related genes. our combined ChIP-seq and RNA-seq analyses identified that QRICH1 and ATF4 were enriched at the promoters of these specific tRNA synthetases, and that ER stress positively regulated their transcription (Fig. 4I). Together, these findings suggest that QRICH1 and ATF4 modulate tRNA metabolic processes to promote secreted protein synthesis during ER stress.

Regulated entity: YARS2
Identifier: Q9Y2Z4
Protein name: Tyrosine--tRNA ligase, mitochondrial